PCDHA4: pathway-derived functional interactions
Reactome functional interaction network. Organism: Homo sapiens.

PCDHA4 is acted on by [catalysis, same complex, shared input] CTNNB1.
PCDHA4 is functionally linked, without direction, to [same complex, shared input] ACTA1, ACTA2, ACTB, ACTBL2, ACTC1, ACTG1, ACTG2, CTNNA2.
PCDHA4 is functionally linked, without direction, to [same complex] CTNNA1, CTNNA3, CTNNAL1.
PCDHA4 is functionally linked, without direction, to [shared input] CDH1, CDH10, CDH11, CDH12, CDH13, CDH15, CDH16, CDH17, CDH18, CDH19, CDH20, CDH22, CDH23, CDH24, CDH3, CDH4, CDH5, CDH6, CDH7, CDH8, CDH9, CDHR1, CDHR2, CELSR1, CELSR2, CELSR3, DCHS1, FAT1, FAT2, PCDH1, PCDH10, PCDH11X, PCDH11Y, PCDH12, PCDH15, PCDH20, PCDH7, PCDH8, PCDH9, PCDHA1, PCDHA10, PCDHA11, PCDHA12, PCDHA13, PCDHA2, PCDHA3, PCDHA5, PCDHA6, PCDHA7, PCDHA8, PCDHA9, PCDHAC1, PCDHAC2, PCDHB1, PCDHB10, PCDHB11, PCDHB12, PCDHB13, PCDHB14, PCDHB15, PCDHB16, PCDHB2, PCDHB3, PCDHB4, PCDHB5, PCDHB6, PCDHB7, PCDHB8, PCDHGA1, PCDHGA10, PCDHGA11, PCDHGA12, PCDHGA2, PCDHGA3, PCDHGA5, PCDHGA6, PCDHGA7, PCDHGA8, PCDHGB1, PCDHGB2, PCDHGB4, PCDHGB6, PCDHGB7, PCDHGC3, PCDHGC4, PCDHGC5.